BPNT1, 3'(2'), 5'-bisphosphate nucleotidase 1 (Homo sapiens)
============================================================

Lipid-related gene in the LIPID MAPS Proteome Database (LMP000727). Gene ID 10380. UniProt V9HWF9, O95861.

Synonyms: HEL20; PIP
Map Location: 1q41
EC Number: 3.1.3.7
Summary: BPNT1, also called bisphosphate 3-prime-nucleotidase, or BPntase, is a member of a magnesium-dependent phosphomonoesterase family. Lithium, a major drug used to treat manic depression, acts as an uncompetitive inhibitor of BPntase. The predicted human protein is 92% identical to mouse BPntase. BPntase's physiologic role in nucleotide metabolism may be regulated by inositol signaling pathways. The inhibition of human BPntase may account for lithium-induced nephrotoxicity. [provided by RefSeq, Jul 2008]
Catalytic Activity: Adenosine 3',5'-bisphosphate + H(2)O = adenosine 5'-phosphate + phosphate.
Cofactor: Name=Mg(2+); Xref=ChEBI
Enzyme Regulation: Uncompetitive inhibition by micromolar concentrations of lithium. Competitive inhibition by inositol 1,4- bisphosphate.
Function: Converts adenosine 3'-phosphate 5'-phosphosulfate (PAPS) to adenosine 5'-phosphosulfate (APS) and 3'(2')-phosphoadenosine 5'- phosphate (PAP) to AMP. Has 1000-fold lower activity towards inositol 1,4-bisphosphate (Ins(1,4)P2) and inositol 1,3,4- trisphosphate (Ins(1,3,4)P3), but does not hydrolyze Ins(1)P, Ins(3,4)P2, Ins(1,3,4,5)P4 or InsP6.
Similarity: Belongs to the inositol monophosphatase family.
Tissue Specificity: Highly expressed in kidney, liver, pancreas and heart. Detected at lower levels in brain, placenta, lung and skeletal muscle.
KEGG pathways: Metabolic pathways; Sulfur metabolism
Reactome pathways: Cytosolic sulfonation of small molecules; Phase II conjugation
GO function: 3'(2'),5'-bisphosphate nucleotidase activity (TAS); inositol-1,4-bisphosphate 1-phosphatase activity (IEA); magnesium ion binding (IEA)
GO process: 3'-phosphoadenosine 5'-phosphosulfate metabolic process (TAS); dephosphorylation (TAS); nervous system development (TAS); nucleobase-containing compound metabolic process (TAS); phosphatidylinositol phosphorylation (IEA); small molecule metabolic process (TAS); xenobiotic metabolic process (TAS)
GO component: cytosol (TAS); extracellular vesicular exosome (IDA)
Domains: Inositol monophosphatase, conserved site; Inositol monophosphatase, metal-binding site; Inositol_monophosphatase